Pathway: L-histidine degradation into L-glutamate
Organism: Chloroflexus aurantiacus (strain ATCC 29366 / DSM 635 / J-10-fl)

Class: Amino-acid degradation

Sub-pathway: N-formimidoyl-L-glutamate from L-histidine
Step 1 of 3: Histidine ammonia-lyase, gene hutH (Caur_0974), UniProt A9WHT8, EC 4.3.1.3
  L-histidine = trans-urocanate + NH4(+) [RHEA:21232]
  Location: Cytoplasm
  Evidence for the pathway: by sequence model
